Organism: Homo sapiens
Source: DIANA-TarBase

Experimentally supported targets (89):
- ABL2 (ABL proto-oncogene 2, non-receptor tyrosine kinase)
- ACKR3 (atypical chemokine receptor 3)
- ADCY9 (adenylate cyclase 9)
- AGPAT3 (1-acylglycerol-3-phosphate O-acyltransferase 3)
- ANKRD13B (ankyrin repeat domain 13B)
- APEX1 (apurinic/apyrimidinic endodeoxyribonuclease 1)
- ARHGAP24 (Rho GTPase activating protein 24)
- BCL2 (BCL2 apoptosis regulator)
- CAPN1 (calpain 1)
- CCT6A (chaperonin containing TCP1 subunit 6A)
- CDC42BPA (CDC42 binding protein kinase alpha)
- CDK9 (cyclin dependent kinase 9)
- CENPB (centromere protein B)
- CHST1 (carbohydrate sulfotransferase 1)
- CRK (CRK proto-oncogene, adaptor protein)
- CSNK1A1 (casein kinase 1 alpha 1)
- CYB5A (cytochrome b5 type A)
- DLC1 (DLC1 Rho GTPase activating protein)
- DMXL2 (Dmx like 2)
- DOCK4 (dedicator of cytokinesis 4)
- DTD1 (D-aminoacyl-tRNA deacylase 1)
- DYRK1B (dual specificity tyrosine phosphorylation regulated kinase 1B)
- EGFL7 (EGF like domain multiple 7)
- EIF5A (eukaryotic translation initiation factor 5A)
- EMP3 (epithelial membrane protein 3 (MAM blood group))
- ETS2 (ETS proto-oncogene 2, transcription factor)
- FAM193A (family with sequence similarity 193 member A)
- FARP1 (FERM, ARH/RhoGEF and pleckstrin domain protein 1)
- FBXW11 (F-box and WD repeat domain containing 11)
- FOXO3 (forkhead box O3)
- GAK (cyclin G associated kinase)
- GDI2 (GDP dissociation inhibitor 2)
- GRIA3 (glutamate ionotropic receptor AMPA type subunit 3)
- H2BC5 (H2B clustered histone 5)
- HDAC8 (histone deacetylase 8)
- HECTD1 (HECT domain E3 ubiquitin protein ligase 1)
- HPCAL1 (hippocalcin like 1)
- IL6ST (interleukin 6 cytokine family signal transducer)
- IPO13 (importin 13)
- IRS1 (insulin receptor substrate 1)
- IRS2 (insulin receptor substrate 2)
- ITGA6 (integrin subunit alpha 6)
- JAG1 (jagged canonical Notch ligand 1)
- KDM6A (lysine demethylase 6A)
- KLC1 (kinesin light chain 1)
- MAPK8IP3 (mitogen-activated protein kinase 8 interacting protein 3)
- MBNL1 (muscleblind like splicing regulator 1)
- MCL1 (MCL1 apoptosis regulator, BCL2 family member)
- MICAL2 (microtubule associated monooxygenase, calponin and LIM domain containing 2)
- MRPL10 (mitochondrial ribosomal protein L10)
- NAE1 (NEDD8 activating enzyme E1 subunit 1)
- NDN (necdin, MAGE family member)
- NOP16 (NOP16 nucleolar protein)
- NRDC (nardilysin convertase)
- PABPC4 (poly(A) binding protein cytoplasmic 4)
- PAFAH1B1 (platelet activating factor acetylhydrolase 1b regulatory subunit 1)
- PDE4DIP (phosphodiesterase 4D interacting protein)
- PLK2 (polo like kinase 2)
- PLXNB2 (plexin B2)
- PMM1 (phosphomannomutase 1)
- PROCR (protein C receptor)
- RAI14 (retinoic acid induced 14)
- RAN (RAN, member RAS oncogene family)
- RAP2B (RAP2B, member of RAS oncogene family)
- RNF4 (ring finger protein 4)
- RPS8 (ribosomal protein S8)
- RXRA (retinoid X receptor alpha)
- SGK1 (serum/glucocorticoid regulated kinase 1)
- SH3BP4 (SH3 domain binding protein 4)
- SIPA1L1 (signal induced proliferation associated 1 like 1)
- SLC16A7 (solute carrier family 16 member 7)
- SLC7A5 (solute carrier family 7 member 5)
- SLK (STE20 like kinase)
- SNTA1 (syntrophin alpha 1)
- SUCLG1 (succinate-CoA ligase GDP/ADP-forming subunit alpha)
- SYDE1 (synapse defective Rho GTPase activating protein 1)
- SYNM (synemin)
- TARS1 (threonyl-tRNA synthetase 1)
- TRAF7 (TNF receptor associated factor 7)
- TRPC4AP (transient receptor potential cation channel subfamily C member 4 associated protein)
- UBE2K (ubiquitin conjugating enzyme E2 K)
- UHRF1 (ubiquitin like with PHD and ring finger domains 1)
- USP48 (ubiquitin specific peptidase 48)
- VCAM1 (vascular cell adhesion molecule 1)
- ZGPAT (zinc finger CCCH-type and G-patch domain containing)
- ZHX3 (zinc fingers and homeoboxes 3)
- ZNF106 (zinc finger protein 106)
- ZNF653 (zinc finger protein 653)
- ZSCAN9 (zinc finger and SCAN domain containing 9)

microRNA: hsa-miR-126-3p
